N-acyloxyacyl glutamine biosynthetic gene cluster from Klebsiella variicola (MIBiG BGC0001684)

Organism: Klebsiella variicola (NCBI taxon 244366)
Biosynthetic class: other
Locus: CP000964.1, positions 111847-116635
Annotation: completeness unknown, quality questionable.

Compounds
N-acyloxyacyl glutamine

Genes, in cluster order
KPK_0106 (ACI09609.1; 566 aa, + strand): conserved hypothetical protein
KPK_0107 (ACI09374.1; 321 aa, + strand): putative lipoprotein. predicted role: transport
KPK_0108 (ACI07020.1; 305 aa, + strand): ABC transporter, ATP-binding protein. predicted role: transport
KPK_0109 (ACI11300.1; 379 aa, + strand): ABC transporter, permease protein. predicted role: transport

References: PMID 28854168